Reaction: germacra-1(10),4,11(13)-trien-12-oate,[reduced NADPH---hemoprotein reductase]:oxygen oxidoreductase (8beta-hydroxylating)
KEGG reaction R12266

[Equation]
Germacrene A acid + [Reduced NADPH---hemoprotein reductase] + Oxygen <=> 8beta-Hydroxygermacrene A acid + [Oxidized NADPH---hemoprotein reductase] + H2O

[Compounds]
* H2O (C00001, H2O)
* Oxygen (C00007, O2)
* [Reduced NADPH---hemoprotein reductase] (C03024)
* [Oxidized NADPH---hemoprotein reductase] (C03161)
* Germacrene A acid (C19678, C15H22O2)
* 8beta-Hydroxygermacrene A acid (C22049, C15H22O3)

[Substrate-product pairs]
* Germacrene A acid / 8beta-Hydroxygermacrene A acid (RC00661)

[Enzymes]
* germacrene A acid 8beta-hydroxylase (EC 1.14.14.168)
